Enadoline hydrochloride (USAN)
KEGG drug D06395

## Properties
- Formula: C24H32N2O3. HCl
- Exact mass: 432.2180
- Mol weight: 432.98

## Efficacy
- Analgesic

## Targets
- OPRK1

## Pathways of the targets
- Neuroactive ligand-receptor interaction (hsa04080)

## Class
- Neuropsychiatric agent
- DG01564  Opioid receptor agonist
- DG01562  kappa-Opioid receptor agonist

## Classification
- Drug groups > Neuropsychiatric agent > DG01564  Opioid receptor agonist > DG01562  kappa-Opioid receptor agonist
- Target-based classification of drugs > G Protein-coupled receptors > Rhodopsin family > Opioid > OPRK1

## Cross-references
- CAS: 124439-07-2
- PubChem: 47208052
- LigandBox: D06395
